Pathway figure: Promoting Apoptosis, a Promising Way to Treat Breast Cancer With Natural Products: A Comprehensive Review
Paper: Promoting Apoptosis, a Promising Way to Treat Breast Cancer With Natural Products: A Comprehensive Review. Lie Yuan, et al. Front Pharmacol. 2021;12:801662. PMC8836889, F1
Text mining of the figure suggests these Homo sapiens genes: APAF1, BCL2, MCL1, BAX, ATM, MDM2
Text mining of the figure suggests these Mus musculus genes: Apaf1, wh, Bcl2, Mcl1, Bax, Atm, Mdm2

Caption: Natural products induced apoptosis through mitochondrial pathway. (1) Kaempferol, (2) berberine, (3) Clematis hederagenin saponin, (4) ursolic acid, (5) ganoderic acid DM, (6) stevioside, (7) Calycosin, (8) thymoquinon, (9) amygdalin, (10) catechol, (11) apigenin, (12) oleuropein, (13) diosgenin, (14) embelin, (15) dioscin, (16) violacein.
